enabled by RGD3 Scer
Organism: Saccharomyces cerevisiae S288C
Type: Gene Ontology causal activity model
Gene products: RGD3, RHO3

Activities:
1. GTPase activator activity, enabled by RGD3 [direct assay: PMID 32941095]
   input: RHO3 [PMID 32941095]
   occurs in: plasma membrane [PMID 32941095]
   part of: positive regulation of GTPase activity [PMID 32941095]

2. activity of RGD3 [mutant phenotype: PMID 32941095]
   is causally upstream of or within establishment or maintenance of cell polarity [mutant phenotype: PMID 32941095]
Other statements:
- RGD3 (located in cytoplasmic vesicle membrane) [direct assay: PMID 32941095]